CD4+ T cells are critical components in the human immune system. They produce cytokines to fight against pathogens and abnormal cells and stimulate other cells, such as B cells, macrophages, and neutrophils, to generate an immune response. T helper 1 (Th1) cells are subtypes of CD4+ T cells that differentiate from naive CD4+ T cells in a specific cytokine environment. The Th1 cell model consists of 3956 reactions, 2517 metabolites, and 1133 genes. CD4+ T cell models helped identify drug targets and repurposable drugs against autoimmune diseases.
Publication: Integrative computational approach identifies drug targets in CD4+ T-cell-mediated immune disorders | Bhanwar Lal Puniya, Rada Amin, Bailee Lichter, Robert Moore, Alex Ciurej, Sydney J. Bennett, Ab Rauf Shah, Matteo Barberis, Tomáš Helikar | NPJ Systems Biology and Applications , 1/ 2021 , DOI: 10.1038/s41540-020-00165-3 | Department of Biochemistry, University of Nebraska-Lincoln, Lincoln, USA. Systems Biology, School of Biosciences and Medicine, Faculty of Health and Medical Sciences, University of Surrey, Guildford, UK. Centre for Mathematical and Computational Biology, CMCB, University of Surrey, Guildford, UK. Synthetic Systems Biology and Nuclear Organization, Swammerdam Institute for Life Sciences, University of Amsterdam, Amsterdam, The Netherlands. | CD4+ T cells provide adaptive immunity against pathogens and abnormal cells, and they are also associated with various immune-related diseases. CD4+ T cells’ metabolism is dysregulated in these pathologies and represents an opportunity for drug discovery and development. Genome-scale metabolic modeling offers an opportunity to accelerate drug discovery by providing high-quality information about possible target space in the context of a modeled disease. Here, we develop genome-scale models of naïve, Th1, Th2, and Th17 CD4+ T-cell subtypes to map metabolic perturbations in rheumatoid arthritis, multiple sclerosis, and primary biliary cholangitis. We subjected these models to in silico simulations for drug response analysis of existing FDA-approved drugs and compounds. Integration of disease-specific differentially expressed genes with altered reactions in response to metabolic perturbations identified 68 drug targets for the three autoimmune diseases. In vitro experimental validation, together with literature-based evidence, showed that modulation of fifty percent of identified drug targets suppressed CD4+ T cells, further increasing their potential impact as therapeutic interventions. Our approach can be generalized in the context of other diseases, and the metabolic models can be further used to dissect CD4+ T-cell metabolism.

Format: SBML (L3V1)

Annotations: hasProperty; Mathematical Modelling Ontology Constraint-based model

This describes Puniya2021 - CD4+ Th1 cell metabolic model (BioModels MODEL1909260004).